A drug

[Efficacy]
- Inherited metabolic disorder therapeutic agent, Enzyme replacement (iduronate-2-sulfatase)

[Targets]
- IDS* [HSA_VAR:3423v1]
- INSR (CD220)

[Pathways of the targets]
- Glycosaminoglycan degradation (hsa00531)
- Lysosome biogenesis (hsa04142)

Name of this drug: Verenafusp alfa (INN)
KEGG drug D13242

[Classification]
- Anatomical Therapeutic Chemical (ATC) classification > A ALIMENTARY TRACT AND METABOLISM > A16 OTHER ALIMENTARY TRACT AND METABOLISM PRODUCTS > A16A OTHER ALIMENTARY TRACT AND METABOLISM PRODUCTS > A16AB Enzymes > A16AB28 Verenafusp alfa
- Target-based classification of drugs > Protein kinases > Receptor tyrosine kinases (RTK) > INSR family > INSR (CD220)
- Target-based classification of drugs > Enzymes > Hydrolases (EC3) > Sulfatases > IDS* [HSA_VAR:3423v1]

[Comment]
- Fusion protein
- ATC code: A16AB28

[Cross-references]
- CAS: 2699034-69-8
- PubChem: 523033193
